hopanoid biosynthesis (bacteria) (MetaCyc pathway; reactions matched in BKMS-react)

- tetrahymanol synthase (EC 4.2.1.123): tetrahymanol = squalene + H2O
   note: multi-step reaction; natural substrates, multi-step reaction
   ids: KEGG R02875; MetaCyc RXN-12337; BRENDA BR49622
-  (EC 2.1.1): S-adenosyl-L-methionine + tetrahymanol + methylcob(III)alamin = 2-methyltetrahymanol + 5'-deoxyadenosine + L-methionine + cob(III)alamin
   note: natural substrates
   ids: MetaCyc RXN-13534
- presqualene diphosphate synthase (EC 2.5.1.103); squalene synthase (EC 2.5.1.21) [Homo sapiens FDFT1; Mus musculus Fdft1; Saccharomyces cerevisiae S288C ERG9; Arabidopsis thaliana SQS1]; 4,4'-diapophytoene synthase (EC 2.5.1.96): 2 (2E,6E)-farnesyl diphosphate = diphosphate + presqualene diphosphate
   note: first step of two-step reaction (R06223, R00702+R02872)   first step of two-step reaction (R07652, R00702+R09793); This reaction is catalyzed by the presqualene diphosphate synthase (SSL-1) enzyme of the green alga |FRAME: TAX-869301|. However, it is also a partial reaction catalyzed by two different enzymes - |FRAME:RXN-13162 "EC 2.5.1.21, squalene synthase"| and |FRAME: RXN-12321 "EC 2.5.1.96, 4,4'-diapophytoene synthase"|. The product, |FRAME: CPD-465|, is only fromed by the presqualene diphosphate synthase of |FRAME: TAX-38881|. In the other two cases, it is never released from the enzyme and is directly converted to the final product, squalene and 4,4'-diapophytoene, respectively.; natural substrates
   ids: KEGG R00702; MetaCyc RXN-12263; SABIO-RK 1080; BRENDA BR49808
- no enzyme assigned: Diploptene + S-Adenosyl-L-methionine + Reduced acceptor <=> Adenosylhopane + L-Methionine + Acceptor
   note: natural substrates, generic
   ids: MetaCyc RXN-13528
-  (EC 2.1.1): S-adenosyl-L-methionine + bacteriohopanetetrol + methylcob(III)alamin = 2-methylbacteriohopanetetrol + 5'-deoxyadenosine + L-methionine + cob(III)alamin
   note: natural substrates
   ids: MetaCyc RXN-13532
-  (EC 2.1.1): S-adenosyl-L-methionine + hopan-22-ol + methylcob(III)alamin = 2-methyldiplopterol + 5'-deoxyadenosine + L-methionine + cob(III)alamin
   note: natural substrates
   ids: MetaCyc RXN-13535
- no enzyme assigned: ribosyl hopane = formyl hopane
   note: natural substrates
   ids: MetaCyc RXN-13530
- no enzyme assigned: formyl hopane + reduced two electron carrier = bacteriohopanetetrol + oxidized electron carrier
   note: This is a hypothetical reductase reaction |CITS: [22221333]|.; natural substrates, generic
   ids: MetaCyc RXN-13531
- no enzyme assigned: formyl hopane + L-glutamate = aminobacteriohopanetriol + 2-oxoglutarate
   note: natural substrates
   ids: MetaCyc RXN-13533
- squalene-hopene cyclase (EC 5.4.99.17): squalene = hop-22(29)-ene
   note: natural substrates
   ids: KEGG R07322; MetaCyc 5.4.99.17-RXN; SABIO-RK 6685; BRENDA BR40504,BS380305
- squalene-hopanol cyclase (EC 4.2.1.129); squalene-hopene cyclase (EC 5.4.99.17): squalene + H2O = hopan-22-ol
   note: natural substrates
   ids: KEGG R07323; MetaCyc RXN-4961; SABIO-RK 6686; BRENDA BR40505
- hydroxysqualene dehydroxylase (EC 1.17.8.1): squalene + FAD + H2O = hydroxysqualene + FADH2
   note: natural substrates
   ids: MetaCyc RXN-17128; BRENDA BR51747
- hydroxysqualene synthase (EC 4.2.3.156): presqualene diphosphate + H2O = hydroxysqualene + diphosphate
   note: natural substrates
   ids: MetaCyc RXN-17129; BRENDA BR51783
- no enzyme assigned: Adenosylhopane + H2O <=> Ribosylhopane + Adenine
   note: natural substrates
   ids: MetaCyc RXN-13529
Gene names in square brackets are Swiss-Prot proteins with that EC number.